L-phenylalanine degradation in Cupriavidus pinatubonensis (strain JMP 134 / LMG 1197) (Cupriavidus necator (strain JMP 134))

Class: Amino-acid degradation

Sub-pathway: acetoacetate and fumarate from L-phenylalanine
Step 4 of 6: Homogentisate 1,2-dioxygenase, gene hmgA (Reut_B3923), UniProt Q46UA4, EC 1.13.11.5
  homogentisate + O2 = 4-maleylacetoacetate + H(+) [RHEA:15449]
  Cofactors: Fe cation
  Function: Involved in the catabolism of homogentisate (2,5-dihydroxyphenylacetate or 2,5-OH-PhAc), a central intermediate in the degradation of phenylalanine and tyrosine. Catalyzes the oxidative ring cleavage of the aromatic ring of homogentisate to yield maleylacetoacetate.
  Evidence for the pathway: by sequence model
